PGR-AS1 (Homo sapiens): relations recorded in Comparative Toxicogenomics Database

PGR-AS1 is affected by 17beta-estradiol [PMID 31614463].